Pathway: selenocysteinyl-tRNA(Sec) biosynthesis
Organism: Fervidobacterium nodosum (strain ATCC 35602 / DSM 5306 / Rt17-B1)

Class: Aminoacyl-tRNA biosynthesis

Sub-pathway: L-seryl-tRNA(Sec) from L-serine and tRNA(Sec)
Step 1 of 1: Serine--tRNA ligase, gene serS (Fnod_1518), UniProt A7HN78, EC 6.1.1.11
  tRNA(Ser) + L-serine + ATP = L-seryl-tRNA(Ser) + AMP + diphosphate + H(+) [RHEA:12292]
  tRNA(Sec) + L-serine + ATP = L-seryl-tRNA(Sec) + AMP + diphosphate + H(+) [RHEA:42580]
  Location: Cytoplasm
  Function: Catalyzes the attachment of serine to tRNA(Ser). Is also able to aminoacylate tRNA(Sec) with serine, to form the misacylated tRNA L-seryl-tRNA(Sec), which will be further converted into selenocysteinyl-tRNA(Sec).
  Evidence for the pathway: by sequence model
